flavonol biosynthesis

11 reactions in ModelSEED biochemistry, ordered through shared intermediates.

1. flavonoid,NADPH:oxygen oxidoreductase (3'-hydroxylating) (rxn02239): NADPH + O2 + H+ + Aromadendrin => H2O + NADP + Taxifolin. EC 1.14.13.21, 1.14.13.88
2. dihydroflavonol,2-oxoglutarate:oxygen oxidoreductase (rxn01559): O2 + 2-Oxoglutarate + Taxifolin => H2O + CO2 + Succinate + Quercetin. EC 1.14.11.23
3. dihydroflavonol,2-oxoglutarate:oxygen oxidoreductase (rxn02241): O2 + 2-Oxoglutarate + Aromadendrin => H2O + CO2 + Succinate + H+ + Luteolin. EC 1.14.11.23
4. flavonoid,NADPH:oxygen oxidoreductase (3'-hydroxylating) (rxn04393): NADPH + O2 + 2 H+ + Luteolin => H2O + NADP + Quercetin. EC 1.14.13.21
5. flavanone,NADPH:oxygen oxidoreductase (rxn06317): 2 NADPH + 2 O2 + 2 H+ + Aromadendrin => 2 H2O + 2 NADP + Ampelopsin. EC 1.14.13.88
6. dihydroflavonol,2-oxoglutarate:oxygen oxidoreductase (rxn04394): O2 + 2-Oxoglutarate + Ampelopsin => H2O + CO2 + Succinate + H+ + Myricetin. EC 1.14.11.23, 1.14.20.6
7. RXN1F-93.r (rxn28380): O2 + 2-Oxoglutarate + Aromadendrin => H2O + CO2 + Succinate + H+ + Kaempferol. EC 1.14.11.23
8. unnamed reaction (rxn44904): O2 + Kaempferol + Reduced flavin <=> H2O + Quercetin + Flavin
9. (+)-dihydrokaempferol 3',5'-hydroxylase (rxn45113): 2 O2 + Aromadendrin + 2 Reduced flavin <=> 2 H2O + 2 H+ + Ampelopsin + 2 Flavin
10. unnamed reaction (rxn47424): O2 + Aromadendrin + Reduced flavin <=> H2O + H+ + Taxifolin + Flavin
11. unnamed reaction (rxn46350): O2 + Taxifolin + Reduced flavin <=> H2O + H+ + Ampelopsin + Flavin

Classes: Flavonol Biosynthesis; Flavonoid Biosynthesis; Phenylpropanoid Derivative Biosynthesis; Secondary Metabolite Biosynthesis

Contained in: superpathway of flavones and derivatives biosynthesis